10-(6'-plastoquinonyl)decyltriphenylphosphonium
Mus musculus, Comparative Toxicogenomics Database, MeSH C532038

Interactions in context:
- 10-(6'-plastoquinonyl)decyltriphenylphosphonium inhibits the reaction [Particulate Matter results in decreased expression of MUC16 protein] (PMID 39393465)
- 10-(6'-plastoquinonyl)decyltriphenylphosphonium inhibits the reaction [Particulate Matter results in decreased expression of MUC4 protein] (PMID 39393465)
- 10-(6'-plastoquinonyl)decyltriphenylphosphonium inhibits the reaction [Particulate Matter results in decreased expression of TJP1 protein] (PMID 39393465)
